# CDK11A
Organism: Homo sapiens
Identifier: Q9UQ88
Protein name: Cyclin-dependent kinase 11A

Regulation collected from pathway and interaction resources:
GADD45A (Growth arrest and DNA damage-inducible protein GADD45 alpha) inhibits CDK11A [SIGNOR; PMID 26885618]
GADD45B (Growth arrest and DNA damage-inducible protein GADD45 beta) inhibits CDK11A [SIGNOR; PMID 26885618]
GADD45G (Growth arrest and DNA damage-inducible protein GADD45 gamma) inhibits CDK11A [SIGNOR; PMID 26885618]
PAK1 (Serine/threonine-protein kinase PAK 1) acts on CDK11A [HPRD, Lit-BM-17, PhosphoPoint; PMID 12624090]
Signalling regulators without a cited paper, each acts on CDK11A: CHEK2 [iPTMnet]
Signalling regulators without a cited paper, each activates CDK11A: TNF [Wang]
ETS1 (Protein C-ets-1) induces transcription of CDK11A [DoRothEA-A, PAZAR, RegNetwork, TFactS, TRED, DoRothEA confidence A; PMID 15087126, 20019798]
CREB1 (Cyclic AMP-responsive element-binding protein 1) induces transcription of CDK11A [RegNetwork, TFactS, TRED, DoRothEA confidence A; PMID 15087126]
Binding partners, no direction known: CCNL1 [BioGRID, HINT, HPRD, InnateDB; PMID 11683997, 11980906, 33961781, 22988298]; RNPS1 [BioGRID, HPRD, SPIKE; PMID 9580558, 16713569]; SKIC2 [HPRD, SPIKE; PMID 15231747, 17145710]

Intercellular roles and location: intracellular, receptor